EC 2.7.1.26: riboflavin kinase (BRENDA) (part 3 of 3)
Reaction: ATP + riboflavin = ADP + FMN

Localisation:
- cytosol; Homo sapiens [Park 2012]
- mitochondrion; Nicotiana tabacum [Giancaspero 2009]

Source tissue:
- HeLa cell; Homo sapiens [Yazdanpanah 2009, Park 2012]
- intestinal mucosa; Rattus norvegicus [Kasai 1990]
- JURKAT cell; Homo sapiens [Park 2012]
- liver; Rattus norvegicus, Bos taurus [Chassy 1965, McCormick 1962, Yamada 1990, Merrill 1980, Merrill 1979, Bandyopadhyay 1997a, Cho 2000, Bandyopadhyay 1997b]
- MEF cell; Mus musculus [Yazdanpanah 2009]
- seed; Vigna radiata var. radiata [Sobhanaditya 1981]

Variants:
- engineering of the FAD synthetase from Corynebacterium ammoniagenes by deleting its N-terminal adenylation domain leads to a biocatalyst that is stable and efficient for direct and quantitative phosphorylation of riboflavin and riboflavin analogues to their corresponding FMN cofactors at preparative-scale. Deletion of the N-terminal adenosyl transfer domain in the truncated C-terminal RF kinase domain, tcRFK, variants results in a drop in the TM value from 40°C (parental CaFADS) to 35°C for tcRFK. Addition of the C-terminal poly-His tag further reduces the TM to 30°C, presumably due to the conformationally flexible tail formed by the extra amino acids; Corynebacterium ammoniagenes [Iamurri 2013]
- isolation of the RFK module of CaFADS (DELTA(1-182)CaFADS). This truncated form of the enzyme has shown to perform the RFK activity with ligand binding profiles and strong substrate inhibition that are similar to those observed in the full-length bifunctional enzyme; Corynebacterium ammoniagenes [Sebastian 2017]
- D168A (site-directed mutagenesis, the mutant shows altered kinetics compared to the wild-type enzyme); [Candida] glabrata [Huerta 2013]
- D181A (site-directed mutagenesis, the mutant shows reduced sensitivity to inhibition by FAD compared to the wild-type enzyme and has a much faster turnover rate than the wild-type enzyme); [Candida] glabrata [Huerta 2013]
- D66A (site-directed mutagenesis, inactive mutant); [Candida] glabrata [Huerta 2013]
- E268A (inactive); Corynebacterium ammoniagenes [Serrano 2013]
- E268D (the mutant shows strongly reduced catalytic efficiency compared to the wild type enzyme); Corynebacterium ammoniagenes [Serrano 2013]
- E86Q (destroying the kinase domain, purified as C-terminal glutathione S-transferase fusionprotein); Homo sapiens [Yazdanpanah 2009]
- H28A (the mutant shows reduced catalytic efficiency compared to the wild type enzyme); Corynebacterium ammoniagenes [Serrano 2012]
- H28D (the mutant shows reduced catalytic efficiency compared to the wild type enzyme); Corynebacterium ammoniagenes [Serrano 2012]
- H31A (the mutant shows increased catalytic efficiency compared to the wild type enzyme); Corynebacterium ammoniagenes [Serrano 2012]
- N125A (the mutant shows reduced catalytic efficiency compared to the wild type enzyme); Corynebacterium ammoniagenes [Serrano 2012]
- N125D (the mutant shows reduced catalytic efficiency compared to the wild type enzyme); Corynebacterium ammoniagenes [Serrano 2012]
- N210A (inactive); Corynebacterium ammoniagenes [Serrano 2013]
- N210D (the mutant shows strongly reduced catalytic efficiency compared to the wild type enzyme); Corynebacterium ammoniagenes [Serrano 2013]
- N36D (purified as C-terminal glutathione S-transferase fusionprotein); Homo sapiens [Yazdanpanah 2009]
- N62A (site-directed mutagenesis, the mutant shows altered kinetics compared to the wild-type enzyme); [Candida] glabrata [Huerta 2013]
- N62S (site-directed mutagenesis, the mutant shows altered kinetics compared to the wild-type enzyme); [Candida] glabrata [Huerta 2013]
- R161A (the mutant shows reduced catalytic efficiency compared to the wild type enzyme); Corynebacterium ammoniagenes [Serrano 2012]
- R161D (the mutant shows wild type catalytic efficiency); Corynebacterium ammoniagenes [Serrano 2012]
- R297A (site-directed mutagenesis, the mutant shows a 2fold increased activity compared to the wild-type enzyme); [Candida] glabrata [Huerta 2013]
- R297A/R300A (site-directed mutagenesis, the mutant shows altered kinetics compared to the wild-type enzyme); [Candida] glabrata [Huerta 2013]
- R300A (site-directed mutagenesis, the mutant shows 93% reduced activity compared to the wild-type enzyme); [Candida] glabrata [Huerta 2013]
- R66A (inactive); Corynebacterium ammoniagenes [Serrano 2015]
- R66A (site-directed mutagenesis, R66A CaFADS shows a considerable increase in the amount of oligomeric species); Corynebacterium ammoniagenes [Serrano 2015]
- R66E (site-directed mutagenesis, R66E CaFADS shows a considerable increase in the amount of oligomeric species); Corynebacterium ammoniagenes [Serrano 2015]
- R66E (the mutant shows increased activity compared to the wild type enzyme); Corynebacterium ammoniagenes [Serrano 2015]
- R66X (point mutations at R66 have only mild effects on ligand binding and kinetic properties of the FMNAT-module (where R66 is located), but considerably impair the RFK activity turnover. Substitutions of R66 also modulate the ratio between monomeric and oligomeric species and modify the quaternary arrangement observed by single-molecule methods); Corynebacterium ammoniagenes [Serrano 2015]
- S164A (the mutant shows increased catalytic efficiency compared to the wild type enzyme); Corynebacterium ammoniagenes [Serrano 2012]
- S164D (the mutant shows increased catalytic efficiency compared to the wild type enzyme); Corynebacterium ammoniagenes [Serrano 2012]
- T165A (the mutant shows reduced catalytic efficiency compared to the wild type enzyme); Corynebacterium ammoniagenes [Serrano 2012]
- T165D (the mutant shows wild type catalytic efficiency); Corynebacterium ammoniagenes [Serrano 2012]
- T208A (inactive); Corynebacterium ammoniagenes [Serrano 2013]
- T208D (inactive); Corynebacterium ammoniagenes [Serrano 2013]
- W184A (site-directed mutagenesis, the mutant shows altered kinetics compared to the wild-type enzyme); [Candida] glabrata [Huerta 2013]

Subunits:
- prokaryotic FAD synthetases (FADSs) are bifunctional enzymes composed of two modules, the C-terminal module with RFK activity, and the N-terminus with FMNAT activity; Corynebacterium ammoniagenes [Serrano 2015]
- structure-function analysis, apo-HsRFK structural model; Homo sapiens [Anoz-Carbonell 2020]
- the RFK module is formed by residues 187-338 and shows a globular shape with a beta-barrel formed by six antiparallel strands, a terminal alpha-helix that is perpendicular to the barrel and seven loops connecting them; Corynebacterium ammoniagenes [Sebastian 2017]
- the enzyme contains a core domain with a modified Rossman-fold topology and a C-terminal extension. The substrate binding and catalytic site is located at the interface of the two domains; [Candida] glabrata [Huerta 2013]
- monomer; Corynebacterium ammoniagenes [Serrano 2015]
- monomer (1 * 13500, SDS-PAGE); Rattus norvegicus [Kasai 1990]
- monomer (1 * 28000, SDS-PAGE); Rattus norvegicus [Merrill 1980]
- monomer (1 * 30000, SDS-PAGE); Vigna radiata var. radiata [Sobhanaditya 1981]
- monomer (1 * 35500, SDS-PAGE); Neurospora crassa [Rajeswari 1999]
- monomer (1 * 36000, SDS-PAGE); Bacillus subtilis [Mack 1998]
- monomer (1 * 40000, SDS-PAGE); Corynebacterium ammoniagenes [Manstein 1986]
- monomer (x * 16600, recombinant truncated C-terminal RF kinase domain, SDS-PAGE); Corynebacterium ammoniagenes [Iamurri 2013]
- oligomer (the enzyme forms transient oligomers during catalysis stabilized by several interactions between the RFK and FMNAT sites from neighboring protomers, which otherwise are separated in themonomeric enzyme); Corynebacterium ammoniagenes [Serrano 2015]

Molecular weight:
- the elution profile of full-length FADS shows two characteristic peaks at molecular weights corresponding to its monomeric and trimeric forms, while the tcRFK elutes as a single peak at an estimated molecular weight of 16.6 kDa, consistent with monomeric enzyme; Corynebacterium ammoniagenes [Iamurri 2013]
- 13500 Da (gel filtration); Rattus norvegicus [Kasai 1990]
- 16600 Da (recombinant truncated C-terminal RF kinase domain, gel filtration); Corynebacterium ammoniagenes [Iamurri 2013]
- 27000 Da (gel filtration); Rattus norvegicus [Merrill 1980]
- 27250 Da (gel filtration); Bacillus subtilis [Solovieva 2003]
- 28000 Da (1 * 28000, SDS-PAGE); Rattus norvegicus [Merrill 1980]
- 30000 Da (1 * 30000, SDS-PAGE); Vigna radiata var. radiata [Sobhanaditya 1981]
- 34200 Da (gel filtration); Bacillus subtilis [Mack 1998]
- 35000 Da (gel filtration); Vigna radiata var. radiata [Sobhanaditya 1981]
- 35500 Da (gel filtration); Neurospora crassa [Rajeswari 1999]
- 36000 Da (1 * 36000, SDS-PAGE); Bacillus subtilis [Mack 1998]
- 40000 Da (gel filtration); Corynebacterium ammoniagenes [Manstein 1986]

pH optimum:
- 7; Megasphaera elsdenii, Bos taurus [Mayhew 1977, Cho 2000]
- 7 (assay at); Corynebacterium ammoniagenes, Homo sapiens [Herguedas 2015, Serrano 2015, Anoz-Carbonell 2020, Sebastian 2017]
- 8.5; Bacillus subtilis [Solovieva 2003]
- 8.5-9; Neurospora crassa [Rajeswari 1999]
- 8.5-9 (Tris-HCl buffer); Vigna radiata var. radiata [Sobhanaditya 1981]
- 9 (enzyme from intestinal mucosa); Rattus norvegicus [Kasai 1990]

pH range:
- 5-8.5 (enzyme is active between pH 5 and 8.5); Megasphaera elsdenii [Mayhew 1977]
- 5-9 (pH 5.0: about 30% of maximal activity, pH 9.0: about 65% of maximal activity); Bos taurus [Cho 2000]

Temperature optimum:
- 25 °C (assay at); Corynebacterium ammoniagenes, Homo sapiens [Herguedas 2015, Anoz-Carbonell 2020, Sebastian 2017]
- 25-37 °C (assay at); Corynebacterium ammoniagenes [Serrano 2015]
- 35 °C; Bos taurus [Cho 2000]
- 37-57 °C; Neurospora crassa [Rajeswari 1999]
- 50-55 °C; Vigna radiata var. radiata [Sobhanaditya 1981]
- 52 °C; Bacillus subtilis [Solovieva 2003]
- 60 °C; Rattus norvegicus [Kasai 1990]

Temperature range:
- 15-45 °C (15°C: about 60% of maximal activity, 45°C: about 75% of maximal activity); Bos taurus [Cho 2000]
- 20-45 °C (the relative activities at pH 7.2 and 20°C, 25°C, 37°C and 45°C are 0.22, 0.46, 1, and 1.35, respectively); Megasphaera elsdenii [Mayhew 1980, Mayhew 1977]

Thermal stability:
- 100 °C (purified recombinant RFK module of enzyme FADS, DELTA(1-182)CaFADS, pH 7.0, 5 min, inactivation); Corynebacterium ammoniagenes [Herguedas 2015]
- 25 °C (enzyme immobilized by amide linkage to omega aminoalkyl-agarose-beads has a half-life of three weeks); Rattus norvegicus [Merrill 1979]

Stability:
- 50% of the activity is lost on freezing, but the stability of the enzyme is not greatly affected by the period of freezing; Rattus norvegicus [Kasai 1990]
- enzyme immobilized by amide linkage to omega aminoalkyl-agarose-beads has a half-life of three weeks at 25°C; Rattus norvegicus [Merrill 1979]
- enzyme is inactivated by freezing and thawing unless both riboflavin and 20% glycerol are added; Rattus norvegicus [Merrill 1980]
- loss of activity during repeated freezing and thawing; Megasphaera elsdenii [Mayhew 1977]

Storage:
- 3°C, MOPS buffer, activity decreases to approximately 35, 30 and 13% of the initial level after 24, 48, and 96 h, respectively; Rattus norvegicus [Kasai 1990]
- 4°C, 50% loss of activity after 2 d when the enzyme is stored in buffer alone, complete protection by 0.01 mM riboflavin; Rattus norvegicus [Merrill 1980]

Crystal structure:
- analysis of the crystallographic structure of HsRFK in complex with FMN and ADP in either the open (PDB ID 1P4M) or the closed conformation (PDB ID 1Q9S) of the flavin binding site overview; Homo sapiens [Anoz-Carbonell 2020]
- purified recombinant DELTA(1-182)CaFADS module in binary complex with ADP-Ca2+ and in ternary complex with FMN-ADP-Mg2+, mixing of 0.002 ml of 7.5-10 mg/ml protein in 20 mM Tris-HCl, pH 8.0, 150 mM NaCl, 1 mM MgCl2, 1mM FMN and/or 1 mM ADP, with 0.002 ml of reservoir solution containing 10-14% PEG 8000, 20% glycerol, 0.1 M MES-NaOH pH 6.5, 200 mM CaCl2 for the binary complex, or with 0.002 ml of reservoir solution containing 26-30% PEG 4000, 200 mM Li2SO4, 100 mM sodium acetate, pH 5.0, as well as 0.002 ml of 1 M NaI solution, for the ternary complex, X-ray diffraction structure determination and analysis at 1.65-2.15 A resolution, modelling; Corynebacterium ammoniagenes [Herguedas 2015]
- purified recombinant enzyme mutant R66A and R66E, mixing of equal volumes of 10 mg/ml protein in 20mMTris/HCl, pH 8.0, and 1 mM DTT, with reservoir solution containing 1.5 M Li2SO4, 0.1 M HEPES/NaOH, pH 7.5, X-ray diffraction structure determination and analysis, molecular replacment and modelling using the native CaFADS structure, PDB ID 2X0K, as search model; Corynebacterium ammoniagenes [Serrano 2015]
- purified recombinant enzyme with bound products FMN and MgADP, hanging drop vapour diffusion method, 34 mg/ml protein in 50 mM Tris, pH 7.4, 0.3 M NaCl, 1 mM DTT, 20°C, mixing with equal volume of reservoir solution containing 0.1 M sodium acetate, pH 4.7, 30% PEG monomethyl ether 5000, and 0.2 M ammonium sulfate, followed by microseeding in reservoir solution containing 0.1 M sodium acetate, pH 4.4, 22.5% PEG monomethyl ether 5000, and 0.2 M ammonium sulfate, cryoprotection in 30% glycerol in reservoir solution, storage in liquid propane, X-ray diffraction structure determination and analysis at 2.4 A resolution; Homo sapiens [Karthikeyan 2003b]

Cloning:
- amplification, cloning and expression of ribR gene in Escherichia coli; Bacillus subtilis [Solovieva 1999]
- expressed in Escherichia coli; Mus musculus [Yazdanpanah 2009]
- expressed in Escherichia coli BL21(DE3) cells; Corynebacterium ammoniagenes [Serrano 2015]
- expressed in Escherichis coli BL-21pLysS (DE3), C-terminal glutathione S-transferase fusionprotein; Homo sapiens [Yazdanpanah 2009]
- expression of ribC gene in Escherichia coli; Bacillus subtilis [Mack 1998, Solovieva 1999]
- gene RFK, recombinant expression of His-tagged enzyme from codon-optimzed gene in Escherichia coli strain BL21(DE3); Homo sapiens [Anoz-Carbonell 2020]
- gene ribF, individual expression of the riboflavin kinase, RFK, module of enzyme FAD synthetase, FADS, i.e. DELTA(1-182)CaFADS, in Escherichia coli strain BL21(DE3); Corynebacterium ammoniagenes [Herguedas 2015]
- gene ribF, recombinant expression of C-terminally poly-His-tagged N-terminally truncated mutant in Escherichia coli; Corynebacterium ammoniagenes [Iamurri 2013]
- gene ribF, recombinant expression of the isolated RF module; Corynebacterium ammoniagenes [Sebastian 2017]
- gene ribF, recombinant expression of wild-type and mutant enzymes in Escherichia coli strain BL21(DE3); Corynebacterium ammoniagenes [Serrano 2015]
- overproduced in Escherichia coli; Streptomyces davaonensis [Grill 2008]
- the functional overexpression of the individual domains in Escherichia coli establishes that the riboflavin kinase and FMN hydrolase activities reside, respectively, in the C-terminal (AtFMN) and N-terminal (AtFHy) domains of AtFMN/FHy; Arabidopsis thaliana [Sandoval 2005]

Purification:
- affinity chromatography; Vigna radiata var. radiata [Sobhanaditya 1981]
- ammonium sulfate precipitation, phenyl Sepharose column chromatography, and DEAE-cellulose column chromatography; Corynebacterium ammoniagenes [Serrano 2015]
- partial; Rattus norvegicus [Bandyopadhyay 1997a]
- partial, affinity chromatography; Megasphaera elsdenii [Mayhew 1980]
- presence of ATP:riboflavin 5'-phosphotransferase and ATP:FMN adenylyltransferase on a single polypeptide; Corynebacterium ammoniagenes [Manstein 1986]
- recombinant C-terminally poly-His-tagged N-terminally truncated mutant_187-338 from Escherichia coli by ion exchange chromatography and gel filtration; Corynebacterium ammoniagenes [Iamurri 2013]
- recombinant enzyme; Bacillus subtilis, Streptomyces davaonensis [Mack 1998, Grill 2008]
- recombinant His-tagged enzyme RFK from Escherichia coli strain BL21(DE3) by nickel affinity chromatography, tag cleavage by a protease, followed by ammonium sulfate fractionation, hydrophobic interaction chromatography, and dialysis. HsRFK is purified free of flavin and adenine ligands; Homo sapiens [Anoz-Carbonell 2020]
- recombinant RFK module of enzyme FADS, DELTA(1-182)CaFADS, from Escherichia coli strain BL21(DE3); Corynebacterium ammoniagenes [Herguedas 2015]
- recombinant wild-type and mutant enzymes from Escherichia coli strain BL21(DE3) by ammonium sulfate fractionation, hydrophobic interaction and ion exchange chromatography, followed by dialysis; Corynebacterium ammoniagenes [Serrano 2015]
- recombinant, His-tagged enzyme by nickel affinity chromatography, removal of His-tag by TEV-protease treatment; Homo sapiens [Karthikeyan 2003b]

Application:
- drug development (HsRFK parameters differ from those of the so far evaluated bacterial counterparts, suggesting species-specific mechanisms in RFK catalysis. Thus, HsRFK is a potential therapeutic target because of its key functions, while bacterial RFK modules are potential antimicrobial targets); Homo sapiens [Anoz-Carbonell 2020]
- synthesis (immobilized enzyme is effective for phosphorylating riboflavin and numerous riboflavin analogs and provides a facile method for preparing exclusively other synthetic methods, the 5'-phosphates); Rattus norvegicus [Merrill 1979]
- synthesis (the enzyme is used for the preparation of flavin mononucleotide (FMN) and FMN analogues from their corresponding riboflavin precursors, which is performed in a two-step procedure. After initial enzymatic conversion of riboflavin to FAD by the bifunctional FAD synthetase, the adenyl moiety of FAD is hydrolyzed with snake venom phosphodiesterase to yield FMN. The engineered FAD synthetase from Corynebacterium ammoniagenes with deleted N-terminal adenylation domain is a biocatalyst that is stable and efficient for direct and quantitative phosphorylation of riboflavin and riboflavin analogues to their corresponding FMN cofactors at preparative-scale); Corynebacterium ammoniagenes [Iamurri 2013]

Names used:
- cf. EC 2.7.7.2; Corynebacterium ammoniagenes [Sebastian 2017]
- AtFMN/FHy (bifunctional enzyme has riboflavin kinase and FMN hydrolase activities); Arabidopsis thaliana [Sandoval 2005]
- ATP: riboflavin kinase; Corynebacterium ammoniagenes [Serrano 2013]
- ATP:riboflavin kinase; Corynebacterium ammoniagenes [Serrano 2012, Serrano 2015]
- bifunctional riboflavin kinase/FMN adenylyltransferase (UniProt); Corynebacterium ammoniagenes [Sebastian 2017]
- CaFADS; Corynebacterium ammoniagenes [Sebastian 2017]
- FAD synthetase; Corynebacterium ammoniagenes [Serrano 2015]
- FAD synthetase (bifunctional enzyme, the C-terminal is associated with ATP:riboflavin kinase activity and the N-terminal associated with ATP:FMN adenylyltransferase activity); Corynebacterium ammoniagenes [Serrano 2012]
- FADS; Corynebacterium ammoniagenes [Serrano 2012, Herguedas 2015, Serrano 2015, Sebastian 2017]
- flavokinase; Mus musculus, Homo sapiens [Yazdanpanah 2009]
- flavokinase/FAD synthetase; Bacillus subtilis, Streptomyces davaonensis [Grill 2008]
- flavokinase/flavin adenine dinucleotide synthetase (bifunctional enzyme EC 2.7.1.26/EC 2.7.2.2); Bacillus subtilis, Streptomyces davaonensis [Grill 2008]
- FMN adenylyltransferase; [Candida] glabrata [Huerta 2013]
- FMNAT; [Candida] glabrata [Huerta 2013]
- HsRFK; Homo sapiens [Anoz-Carbonell 2020]
- RFK; Homo sapiens, Corynebacterium ammoniagenes [Karthikeyan 2003b, Serrano 2013, Serrano 2012, Park 2012, Herguedas 2015, Serrano 2015, Iamurri 2013, Anoz-Carbonell 2020]
- RibC; Bacillus subtilis, Streptomyces davaonensis [Grill 2008]
- ribF; Corynebacterium ammoniagenes [Sebastian 2017]
- riboflavin kinase; Nicotiana tabacum, Mus musculus, Homo sapiens [Giancaspero 2009, Yazdanpanah 2009]
- riboflavin kinase/FMN adenylyltransferase (FADS, bifunctional enzyme, the C-terminus exhibits ATP: riboflavin kinase activity); Corynebacterium ammoniagenes [Serrano 2013]
- RibR; Bacillus subtilis [Higashitsuji 2007]

References:
[Chassy 1965] Chassy, B.M.; Arsenis, C.; McCormick, D.B. The effect of the length of the side chain of flavins on reactivity with flavokinase (1965), J. Biol. Chem., 240, 1338-1340.
[McCormick 1962] McCormick, D.B.; Butler, R.C. Substrate specificity of liver flavokinase (1962), Biochim. Biophys. Acta, 65, 326-332.
[Yamada 1990] Yamada, Y.; Merrill, A.; McCormick, D.N. Probable reaction mechanisms of flavokinase and FAD synthetase from rat liver (1990), Arch. Biochem. Biophys., 278, 125-130.
[Kasai 1990] Kasai, S.; Nakano, H.; Maeda, K.; Matsui, K. Purification, properties, and function of flavokinase from rat intestinal mucosa (1990), J. Biochem., 107, 298-303.
[Merrill 1980] Merrill, A.H.; McCormick, D.B. Affinity chromatographic purification and properties of flavokinase (ATP:riboflavin 5-phosphotransferase) from rat liver (1980), J. Biol. Chem., 255, 1335-1338.
[Mayhew 1980] Mayhew, S.G.; Wassink, J.H. Continuous fluorescence assay, partial purification and properties of flavokinase from Megasphaera elsdenii (1980), Methods Enzymol., 66, 323-327.
[Mayhew 1977] Mayhew, S.G.; Wassink, J.H. A continuous fluorometric assay for flavokinase. Properties of flavokinase from Peptostreptococcus elsdenii (1977), Biochim. Biophys. Acta, 482, 341-347.
[Merrill 1979] Merrill, A.H.; McCormick, D.B. Preparation and properties of immobilized flavokinase (1979), Biotechnol. Bioeng., 21, 1629-1638.
[Sobhanaditya 1981] Sobhanaditya, J.; Rao, N.A. Plant flavokinase. Affinity-chromatographic procedure for the purification of the enzyme from mung-bean (Phaseolus aureus) seeds and conformational changes on its interaction with orthophosphate (1981), Biochem. J., 197, 227-232.
[Manstein 1986] Manstein, D.J.; Pai, E.F. Purification and characterization of FAD synthetase from Brevibacterium ammoniagenes (1986), J. Biol. Chem., 261, 16169-16173.
[Rajeswari 1999] Rajeswari, S.R.; Jonnalagadda, V.S.; Jonnalagadda, S. Purification and characterization of flavokinase from Neurospora crassa (1999), Indian J. Biochem. Biophys., 36, 137-142.
[Bandyopadhyay 1997a] Bandyopadhyay, D.; Chatterjee, A.K.; Datta, A.G. Effect of cadmium, mercury and copper on partially purified hepatic flavokinase of rat (1997), Mol. Cell. Biochem., 167, 73-80.
[Cho 2000] Cho, K.W. Bioluminescent assay of bovine liver riboflavin kinase using a bacterial luciferase coupled reaction (2000), J. Microbiol., 38, 74-79.
[Solovieva 2003] Solovieva, I.M.; Tarasov, K.V.; Perumov, D.A. Main physicochemical features of monofunctional flavokinase from Bacillus subtilis (2003), Biochemistry, 68, 177-181.
[Mack 1998] Mack, M.; van Loon, A.P.; Hohmann, H.P. Regulation of riboflavin biosynthesis in Bacillus subtilis is affected by the activity of the flavokinase/flavin adenine dinucleotide synthetase encoded by ribC (1998), J. Bacteriol., 180, 950-955.
[Solovieva 1999] Solovieva, I.M.; Kreneva, R.A.; Leak, D.J.; Perumov, D.A. The ribR gene encodes a monofunctional riboflavin kinase which is involved in regulation of the Bacillus subtilis riboflavin operon (1999), Microbiology, 145, 67-73.
[Bandyopadhyay 1997b] Bandyopadhyay, D.; Chatterjee, A.K.; Datta, A.G. Effect of cadmium on purified hepatic flavokinase: involvement of reactive -SH group(s) in the inactivation of flavokinase by cadmium (1997), Life Sci., 60, 1891-1903.
[Karthikeyan 2003b] Karthikeyan, S.; Zhou, Q.; Osterman, A.L.; Zhang, H. Ligand binding-induced conformational changes in riboflavin kinase: structural basis for the ordered mechanism (2003), Biochemistry, 42, 12532-12538.
[Higashitsuji 2007] Higashitsuji, Y.; Angerer, A.; Berghaus, S.; Hobl, B.; Mack, M. RibR, a possible regulator of the Bacillus subtilis riboflavin biosynthetic operon, in vivo interacts with the 5-untranslated leader of rib mRNA (2007), FEMS Microbiol. Lett., 274, 48-54.
[Sandoval 2005] Sandoval, F.J.; Roje, S. An FMN hydrolase is fused to a riboflavin kinase homolog in plants (2005), J. Biol. Chem., 280, 38337-38345.
[Grill 2008] Grill, S.; Busenbender, S.; Pfeiffer, M.; Koehler, U.; Mack, M. The bifunctional flavokinase/flavin adenine dinucleotide synthetase from Streptomyces davawensis produces inactive flavin cofactors and is not involved in resistance to the antibiotic roseoflavin (2008), J. Bacteriol., 190, 1546-1553.
[Giancaspero 2009] Giancaspero, T.A.; Locato, V.; de Pinto, M.C.; De Gara, L.; Barile, M. The occurrence of riboflavin kinase and FAD synthetase ensures FAD synthesis in tobacco mitochondria and maintenance of cellular redox status (2009), FEBS J., 276, 219-231.
[Yazdanpanah 2009] Yazdanpanah, B.; Wiegmann, K.; Tchikov, V.; Krut, O.; Pongratz, C.; Schramm, M.; Kleinridders, A.; Wunderlich, T.; Kashkar, H.; Utermoehlen, O.; Bruening, J.C.; Schuetze, S.; Kroenke, M. Riboflavin kinase couples TNF receptor 1 to NADPH oxidase (2009), Nature, 460, 1159-1163.
[Serrano 2013] Serrano, A.; Frago, S.; Herguedas, B.; Martinez-Julvez, M.; Velazquez-Campoy, A.; Medina, M. Key residues at the riboflavin kinase catalytic site of the bifunctional riboflavin kinase/FMN adenylyltransferase from Corynebacterium ammoniagenes (2013), Cell Biochem. Biophys., 65, 57-68.
[Serrano 2012] Serrano, A.; Frago, S.; Velazquez-Campoy, A.; Medina, M. Role of key residues at the flavin mononucleotide (FMN):adenylyltransferase catalytic site of the bifunctional riboflavin kinase/flavin adenine dinucleotide (FAD) synthetase from Corynebacterium ammoniagenes (2012), Int. J. Mol. Sci., 13, 14492-14517.
[Park 2012] Park, K.J.; Lee, C.H.; Kim, A.; Jeong, K.J.; Kim, C.H.; Kim, Y.S. Death receptors 4 and 5 activate Nox1 NADPH oxidase through riboflavin kinase to induce reactive oxygen species-mediated apoptotic cell death (2012), J. Biol. Chem., 287, 3313-3325.
[Herguedas 2015] Herguedas, B.; Lans, I.; Sebastian, M.; Hermoso, J.A.; Martinez-Julvez, M.; Medina, M. Structural insights into the synthesis of FMN in prokaryotic organisms (2015), Acta Crystallogr. Sect. D, 71, 2526-2542.
[Huerta 2013] Huerta, C.; Grishin, N.V.; Zhang, H. The super mutant of yeast FMN adenylyltransferase enhances the enzyme turnover rate by attenuating product inhibition (2013), Biochemistry, 52, 3615-3617.
[Serrano 2015] Serrano, A.; Sebastian, M.; Arilla-Luna, S.; Baquedano, S.; Pallares, M.C.; Lostao, A.; Herguedas, B.; Velazquez-Campoy, A.; Martinez-Julvez, M.; Medina, M. Quaternary organization in a bifunctional prokaryotic FAD synthetase: Involvement of an arginine at its adenylyltransferase module on the riboflavin kinase activity (2015), Biochim. Biophys. Acta, 1854, 897-906.
[Iamurri 2013] Iamurri, S.M.; Daugherty, A.B.; Edmondson, D.E.; Lutz, S. Truncated FAD synthetase for direct biocatalytic conversion of riboflavin and analogs to their corresponding flavin mononucleotides (2013), Protein Eng. Des. Sel., 26, 791-795.
[Anoz-Carbonell 2020] Anoz-Carbonell, E.; Rivero, M.; Polo, V.; Velazquez-Campoy, A.; Medina, M. Human riboflavin kinase species-specific traits in the biosynthesis of the FMN cofactor (2020), FASEB J., 34, 10871-10886 .
[Sebastian 2017] Sebastian, M.; Serrano, A.; Velazquez-Campoy, A.; Medina, M. Kinetics and thermodynamics of the protein-ligand interactions in the riboflavin kinase activity of the FAD synthetase from Corynebacterium ammoniagenes (2017), Sci. Rep., 7, 7281 .